Genome-Wide Identification of BAHD Superfamily and Functional Characterization of Bornyl Acetyltransferases Involved in the Bornyl Acetate Biosynthesis in Wurfbainia villosa
Genome-Wide Identification of BAHD Superfamily and Functional Characterization of Bornyl Acetyltransferases Involved in the Bornyl Acetate Biosynthesis in Wurfbainia villosa. Huilin Liang, et al. Front Plant Sci. 2022;13:860152. PMC9011770, F1

Alcohol acetyltransferase (AATs) involved in the biosynthetic pathway of acetate with different precursor alcohols.
